One subsystem of OptFlux repository model iBif452, a genome-scale metabolic model of an organism that the file does not name: 14 reactions and 5 genes.

reaction | equation | compartment | EC | gene rule | PMID
ammonia reversible transport (periplasm) | Ammonium_H3N [extraorganism] <-> Ammonium_H3N [cytosol] | several | - | BIFADO_00308 | -
phosphate transport via ABC system (uptake, periplasm) | ATP_C10H16N5O13P3 [cytosol] + H2O_H2O [cytosol] + Phosphate_H3O4P [extraorganism] -> ADP_C10H15N5O10P2 [cytosol] + H+ [cytosol] + 2 Phosphate_H3O4P [cytosol] | several | 3.6.3.27 | BIFADO_00516 and BIFADO_00517 and BIFADO_00519 and BIFADO_00520 | -
H2O transport via diffusion (periplasm) | H2O_H2O [cytosol] <-> H2O_H2O [extraorganism] | several | - | - | -
proton transport via diffusion (extracellular to periplasm) | H+ [extraorganism] <-> H+ [cytosol] | several | - | - | -
acetate reversible transport via proton symport (periplasm) | H+ [cytosol] + Acetate_C2H4O2 [cytosol] -> H+ [extraorganism] + Acetate_C2H4O2 [extraorganism] | several | - | - | -
CO2 transporter via diffusion (periplasm) | CO2_CO2 [cytosol] -> CO2_CO2 [extraorganism] | several | - | - | - Closed in the default model.
L-lactate reversible transport via proton symport (periplasm) | H+ [cytosol] + L-Lactate_C3H5O3 [cytosol] -> H+ [extraorganism] + L-Lactate_C3H5O3 [extraorganism] | several | - | - | -
ethanol reversible transport via proton symport (periplasm) | H+ [cytosol] + Ethanol_C2H6O [cytosol] -> H+ [extraorganism] + Ethanol_C2H6O [extraorganism] | several | - | - | -
succinate transport out via proton antiport (periplasm) | H+ [cytosol] + Succinate_C4H6O4 [cytosol] -> H+ [extraorganism] + Succinate_C4H6O4 [extraorganism] | several | - | - | -
formate transport via diffusion (cytoplasm to periplasm) | H+ [cytosol] + Formate_CH2O2 [cytosol] -> H+ [extraorganism] + Formate_CH2O2 [extraorganism] | several | - | - | -
EXGlucoaldehyde_e | Glycolaldehyde_C2H4O2 [cytosol] <-> Glycolaldehyde_C2H4O2 [extraorganism] | several | - | - | -
h2s transport via diffusion (extracellular to periplasm) | Hydrogen sulfide_H2S [extraorganism] <-> Hydrogen sulfide_H2S [cytosol] | several | - | - | -
D-glucose transport via ABC system (periplasm) | D-Glucose_C6H12O6 [extraorganism] + Phosphoenolpyruvate_C3H5O6P [cytosol] -> D-Glucose 6-phosphate_C6H13O9P [cytosol] + Pyruvate_C3H4O3 [cytosol] | several | 3.6.3.17 | - | -
Boundary reactions, extraorganism, both ways: H+.

Subsystem: Transporter